Doxorubicin biosynthetic gene cluster (DoBISCUIT) (part 2 of 3)

Organism: Streptomyces peucetius subsp. caesius; strain ATCC 29050 (=NBRC 100596)

- dnrI (Adria_00210, M80237 16804-15986, -): transcriptional activator. SARP family; 4.1 transcriptional regulator
  PMID 1729206: Regulation of secondary metabolism in Streptomyces spp. and overproduction of daunorubicin in Streptomyces peucetius. (J Bacteriol. , 1992) PMID 7868593: Functional characterization and transcriptional analysis of the dnrR1 locus, which controls daunorubicin biosynthesis in Streptomyces peucetius. (J Bacteriol. , 1995) PMID 8971703: Purification and characterization of the DNA-binding protein DnrI, a transcriptional factor of daunorubicin biosynthesis in Streptomyces peucetius. (Mol Microbiol. , 1996) PMID 16545946: Feedback regulation of doxorubicin biosynthesis in Streptomyces peucetius. (Res Microbiol. , 2006) PMID 20529134: Modulation of dnrN expression by intracellular levels of DnrO and daunorubicin in Streptomyces peucetius. (FEMS Microbiol Lett. , 2010) PMID 20158521: Daunorubicin efflux in Streptomyces peucetius modulates biosynthesis by feedback regulation. (FEMS Microbiol Lett. , 2010) Curator's comment: [PMID: 1729206](1992) ATCC 29050 strainでdnrI を不活化したら、RHO産生とdaunorubicin (DNR)産生ができなくなり、DNRへの抵抗性が著しく減った。 --- 同じ著者らの続報。 [PMID: 7868593](1995) dnrI::aphII mutantでは、DNR生合成におけるearly- and late-acting enzymesの両方をコードする転写物が存在しない。よってdnrI は、直接または間接的にDNR生合成遺伝子のすべてを調節している。 dnrI::aphII and dnrN::aphII strainsでresistance genes=drrAB and drrC転写物は消失。 よって、dnrI はDNR抵抗性の重大なregulatorであり、dnrNはdnrI を通して間接的にその影響を発現する、と示唆される。 -- [PMID: 8971703](1996) abstract DNA-binding assays. ・dnrG-dpsABCD と dpsEF の間 ・dnrC gene と dnrDKPSQ の間 の遺伝子間領域を含んだDNA断片へ特異的に結合する。 -- [PMID: 16545946](2
- doxA (Adria_00010, U77891 18335-17088, -): cytochrome P450. C-13 hydroxylate C-13 OH group oxidation C-14 hydroxylate; 3.3 modification reduction
  note: CYP450 hydroxylase
  PMID 9864344: Doxorubicin overproduction in Streptomyces peucetius: cloning and characterization of the dnrU ketoreductase and dnrV genes and the doxA cytochrome P-450 hydroxylase gene. (J Bacteriol. , 1999) Curator's comment: doxAについては、不活化mutantやpromoter下で相補して産物を測定、mutantでのDoxA protein発現をWBで確認。その結果からDoxAは 13-deoxy-DNR → 13-dihydro-DNR daunorubicin (DNR) → doxorubicin (DXR) への変換をするが、それにはdnrVが一緒に発現されることが必要。 13-dihydro-DNR → DNRへの変換はこの論文では確かめていないが、Streptomyces sp. strain C5 では確認されている。 Related Reference ACC Q59971 NITE Dauno_00210 PmId PMID 8655530: Isolation and characterization of a gene from Streptomyces sp. strain C5 that confers the ability to convert daunomycin to doxorubicin on Streptomyces lividans TK24. (J Bacteriol. , 1996) PMID 9098063: In vivo and in vitro bioconversion of epsilon-rhodomycinone glycoside to doxorubicin: functions of DauP, DauK, and DoxA. (J Bacteriol. , 1997) PMID 9864343: Purification, properties, and characterization of recombinant Streptomyces sp. strain C5 DoxA, a cytochrome P-450 catalyzing multiple steps in doxorubicin biosynthesis. (J Bacteriol. , 1999) Curator's comment: BLAST id94% Streptomyces sp. strain C5_doxA Daunomycin C-14 hydroxylase -- [PMID: 8655530](1996) Streptomyces sp. strain C5のdoxA同定論文。 S.lividansにおけるdoxA発現はdaunorubicin (DNR)のC-14をhydroxylateして、doxorubicin (DXR)へのin vivo生物変換をもたらす。 DoxAはDNRと13-dihydro-DNRにのみ特異的で、doxorubicin (DXR)へ変換された。 daunomycinone(DNR aglycone)、carminomycin, 13-dihydrocarminomycin, idarubicin, and aklavin は、
- dnrV (Adria_00020, U77891 19180-18353, -): doxorubicin biosynthesis protein. 5.2 function unknown
  PMID 9864344: Doxorubicin overproduction in Streptomyces peucetius: cloning and characterization of the dnrU ketoreductase and dnrV genes and the doxA cytochrome P-450 hydroxylase gene. (J Bacteriol. , 1999) Curator's comment: doxAが不活化されると、RHO→13-deoxy-DNRまでしか進まない。 つまりその後の13-deoxy-DNR→13-dihydro-DNRをDoxAが担う。 dnrVが不活化されると、RHO→13-deoxy-DNRまでは進む。 そのあと、→13-dihydro-DNR→ Daunorubicin (DNR)は少しだけ進み、→ Doxorubicin (DXR)は産生されない。 このようにDnrVの動態はDoxAに似てるが少し異なる。 CYP450_DoxAが機能するためにはdoxAとdnrVが一緒に発現される必要があるようで、dnrV mutantではDoxA proteinがWBで検出されない。 しかしDnrVの正確な機能を説明することができない。 NADPH:ferredoxin oxidoreductasesと似ていないので、electron transport proteinではないみたい。
- dnrU (Adria_00030, U77891 20147-19284, -): putative oxidoreductase. 5.1 general function
  PMID 9864344: Doxorubicin overproduction in Streptomyces peucetius: cloning and characterization of the dnrU ketoreductase and dnrV genes and the doxA cytochrome P-450 hydroxylase gene. (J Bacteriol. , 1999) Curator's comment: dnrU破壊株の代謝産物は、wildと比べて、doxorubicin (DXR)が約3.4倍、RHOが約5.8倍に増える。 dnrX mutantではDXR産生が3倍に、RHOは検出されず。 dnrX dnrU double mutantはDXR産生で加算的な効果がある。 dnrX dnrU dnrH triple mutantは、dnrX dnrU double mutantより3.4-3.8倍多いDXRを産生。13-Deoxy-DNRも13-dihydro-DNRも産生されない。 これらのデータから完全な説明はできないが、DnrUはdaunorubicin (DNR) or DXR → anthracycline系代謝のその他の産物への経路が考えられている。 DNR → (13S)-13-dihydro-DNR ? Family/Domain FD IPR002198 Curator's comment: [IPR002198] Short-chain dehydrogenase/reductase SDR (Family) function; oxidoreductase activity
- dpsG (Adria_00040, U77891 20398-20144, -): polyketide synthase acyl carrier protein subunit. type II PKS; 1.1 PKS
  note: component of daunorubicin/doxorubicin polyketide synthase
  domain order (lower case is inactive): ACP
  PMID 9864344: Doxorubicin overproduction in Streptomyces peucetius: cloning and characterization of the dnrU ketoreductase and dnrV genes and the doxA cytochrome P-450 hydroxylase gene. (J Bacteriol. , 1999) PMID 7828855: Characterization of the Streptomyces peucetius ATCC 29050 genes encoding doxorubicin polyketide synthase. (Gene. , 1994) Curator's comment: [PMID: 9864344](1999) 配列解析で、PKS gene clusterのACPに全長で有意な類似あり。 doxorubicin (DXR), daunorubicin (DNR)の中間体12-deoxyaklanonic acidの形成には、PKS領域遺伝子dpsF-dpsDと共にdpsGが発現される必要があることが報告されている[PMID: 7828855](1994)。 Related Reference ACC Q53878 NITE Dauno_00020 PmId PMID 9098068: Minimal Streptomyces sp. strain C5 daunorubicin polyketide biosynthesis genes required for aklanonic acid biosynthesis. (J Bacteriol. , 1997) Curator's comment: Blast 2nd, id99%, 4e-39 Streptomyces sp.(strain C5)_dauA(g) Acyl carrier protein DNR, DXRの前駆体であるaklanonic acidを異種性ホストで産生するために必要な最小遺伝子は、dpsG (ACP), dauI (regulatory activator), dpsA (KS alpha), dpsB (KS beta), dpsF (aromatase), dpsE (polyketide reductase), and dauG (putative deoxyaklanonic acid oxygenase)であるということを実証している。 dpsGがこのentryに当たる。 [PMID: 9864344]のRef論文。
- dnmW (Adria_00050, U77891 20498-21082, +): hypothetical protein. 5.4 hypothetical protein
  PMID 8955419: Enhanced antibiotic production by manipulation of the Streptomyces peucetius dnrH and dnmT genes involved in doxorubicin (adriamycin) biosynthesis. (J Bacteriol. , 1996) PMID 9864344: Doxorubicin overproduction in Streptomyces peucetius: cloning and characterization of the dnrU ketoreductase and dnrV genes and the doxA cytochrome P-450 hydroxylase gene. (J Bacteriol. , 1999) PMID 10631513: A two-plasmid system for the glycosylation of polyketide antibiotics: bioconversion of epsilon-rhodomycinone to rhodomycin D. (Chem Biol. , 1999) Curator's comment: [PMID: 8955419](1996) dpsHは、RHOの前駆体である12-deoxyaklanonic acidの生合成に関連したpolyketide cyclasesのひとつをコードするのかもしれない。 実験的根拠なし。RefはUnpublished observations. --- [PMID: 9864344](1999) dpsH::aphII mutantは、有意な量のRHOを蓄積したが、daunorubicin (DNR) or doxorubicin (DXR)はしなかった。(TLC and HPLC analysis) このmutantでの相補実験もしたがdpsH geneの役割についての明白な結論に到達できなかった。 dpsHはdaunosamine生合成またはRHOへのdaunosamine付着に関連する可能性あり? --- [PMID: 10631513](1999) dpsH(dnmW) geneの役割の再評価をしている。 dpsH in-frame mutantは、RHOの蓄積が増える(160-273%)が、DNR(23-34%) and DXR(10-24%)の産生もまだいくらかある。 よってdpsHは、anthracycline glycosides RHOD, DNR and DXRの形成において、重要ではあるが絶対的に必要ではない。これを受けてdpsH→dnmWへ改名している。 DiscussionにdnmQ or dnmWどちらかの欠損は厳しくdTDP-daunosamineの形成を減らす、との記述があるがdTDP-daunosamine量を測定している実験の記載はなく由来不明。 Related Reference ACC Q53925 NITE Actino_00020 PmId PMID 17227452: Possible involvement of ActVI-ORFA in transcriptional regulation of actVI tailoring-step genes for actinorhodin biosynthesis. (FEMS Micr
- dnmT (Adria_00060, U77891 21134-22651, +): putative NDP-hexose 2,3-dehydratase. daunosamine; 2.3 modification addition of sugar moiety
  note: catalyzes unknown step in biosynthesis of daunosamine, an intermediate of doxorubicin biosynthesis; deoxysugar biosynthesis enzyme
  PMID 8955419: Enhanced antibiotic production by manipulation of the Streptomyces peucetius dnrH and dnmT genes involved in doxorubicin (adriamycin) biosynthesis. (J Bacteriol. , 1996) Curator's comment: dnmT mutantsはRHOが3倍増、daunorubicin (DNR)検出されず。 dnmT(-) strainでdnmTを過剰発現すると、RHO, DNR共にwildレベルに回復。 よって、dnmTはdaunosamineの生合成かRHOへの付着に関与するか、この過程の調節に関与するかもしれない。 dnrH mutant strainsでのdnmT過剰発現は、RHOが192倍減、DNRが9.4倍増。 Related Reference ACC Q9ALN6 NITE Spino_00070 PmId PMID 18345667: In vitro characterization of the enzymes involved in TDP-D-forosamine biosynthesis in the spinosyn pathway of Saccharopolyspora spinosa. (J Am Chem Soc. , 2008) Curator's comment: Blast 28th, id49%, 1e-114 Saccharopolyspora spinosa_spnO Probable NDP-hexose-2,3-dehydratase dTDP-4-keto-6-deoxy-D-glucose 2,3-dehydratase_SpnO dTDP-D-glucose, RfbB(dTDP-D-glucose→dTDP-4-keto-6-deoxy-D-glucose), and either NADH or NADPHと一緒にSpnO and SpnNをインキュベートし、NAD(P)Hの消費量をフォローしてtandem reactionを測定。SpnO or SpnNのどちらかを欠いた場合、消費が見られなかった。 dTDP-3,4-diketo-2,6-dideoxy-D-glucoseは不安定で急速にdTDP and maltolに分解してしまうため、SpnOのみの触媒効率は定量できていない。 -- SpnNはdTDP-3,4-diketo-2,6-dideoxy-D-glucose 3-ketoreductaseであることが他で報告されている。
- dnrH (Adria_00070, U77891 22659-23990, +): putative glycosyltransferase. baumycin; 5.1 general function
  note: catalyzes formation of baumycins, C-4' glycosides of doxorubicin; putative glycosyl transferase; DnrH
  PMID 8955419: Enhanced antibiotic production by manipulation of the Streptomyces peucetius dnrH and dnmT genes involved in doxorubicin (adriamycin) biosynthesis. (J Bacteriol. , 1996) PMID 23885759: Nitrososynthase-triggered oxidative carbon-carbon bond cleavage in baumycin biosynthesis. (J Am Chem Soc. , 2013) Curator's comment: [PMID: 8955419](1996) dnrH不活化mutantは、RHOが2.5倍減、daunorubicin (DNR)8.5倍増、doxorubicin (DXR)増。 dnrH(-) strainでdnrHを過剰発現すると、RHO, DNR産生をwildレベルに回復。 dnrH(-) strainでdnmTを過剰発現すると、RHOが192倍減、DNRが9.4倍増。 baumycinsに通常割り当てられたHPLC chromatogramは、dnrH mutant strainのchromatogramから消失。 DnrH proteinは知られたglycosyltransferasesに似ているので、このタンパクはDNR→baumycinsとして知られるpolyglycosylated formsへの変換を触媒するかもしれない。 --- [PMID: 23885759](2013) クローニング、精製したDnrHを使って実験しているが、機能解明には至っていない。 Baumycins生合成への関与が提唱されている。 Related Reference ACC Q9ZGH7 NITE Pikro_00090 PmId PMID 15161264: Characterization of the glycosyltransferase activity of desVII: analysis of and implications for the biosynthesis of macrolide antibiotics. (J Am Chem Soc. , 2004) PMID 15358425: New olivosyl derivatives of methymycin/pikromycin from an engineered strain of Streptomyces venezuelae. (FEMS Microbiol Lett. , 2004) PMID 20695498: Characterization of glycosyltransferase DesVII and its auxiliary partner protein DesVIII in the methymycin/picromycin biosynthetic pathway. (Biochemistry. , 2010) PMID 23770075: Combinatorial biosynthesis and antibacterial evaluation of glycosylated derivatives of 12-membered macrolide antibiotic YC-17
- dnrE (Adria_00230, L35560 24018-24773, +): putative aklaviketone C-7 ketoreductase. 3.3 modification reduction
  note: protein H; putative
  PMID 7828855: Characterization of the Streptomyces peucetius ATCC 29050 genes encoding doxorubicin polyketide synthase. (Gene. , 1994) PMID 8955419: Enhanced antibiotic production by manipulation of the Streptomyces peucetius dnrH and dnmT genes involved in doxorubicin (adriamycin) biosynthesis. (J Bacteriol. , 1996) Curator's comment: [PMID: 7828855](1994) daunorubicin (DNR)-doxorubicin (DXR) PKSを含む領域9ORFsの同定論文。 dnrH: ketoreductase 配列解析のみ。 -- [PMID: 8955419](1996) dnrH → dnrEに改名されている。 そして別のORFをdhrHと命名している。 実験のあるStreptomyces sp. strain C5_dauEと整合性をとった結果か? Related Reference ACC Q53882 NITE Dauno_00060 PmId PMID 8655529: Cloning, sequencing, and analysis of aklaviketone reductase from Streptomyces sp. strain C5. (J Bacteriol. , 1996) Curator's comment: Blast 2nd, id97%, 1e-123 Streptomyces sp. (strain C5)_dauE Aklaviketone reductase recombinant DauE を含んだStreptomyces lividans TK24 の抽出液は、 aklaviketone → aklavinone maggiemycin → epsilon-rhodomycinone(RHO) 7-oxodaunomycinone → daunomycinone へのNADPH-specificな変換を触媒した。 これらの変換はすべてposition 7でのketo基の還元。
- dpsF (Adria_00240, L35560 25855-24908, -): cyclase/dehydratase. 1st ring; 3.4 other modification
  note: protein F; putative
  PMID 7828855: Characterization of the Streptomyces peucetius ATCC 29050 genes encoding doxorubicin polyketide synthase. (Gene. , 1994) PMID 9224566: Iterative type II polyketide synthases, cyclases and ketoreductases exhibit context-dependent behavior in the biosynthesis of linear and angular decapolyketides. (Chem Biol. , 1997) Curator's comment: [PMID: 7828855](1994) daunorubicin (DNR)-doxorubicin (DXR) PKSを含む領域9ORFsの同定論文。 dpsF: cyclase 配列解析のみ。たぶん上流dpsEとoperon形成。 -- [PMID: 9224566](1997) minimal PKS + KR + CYCをjadomycin, daunorubicin, tetracenomycinのgenesで構成し、そのplasmid発現株での産物を解析。 JadD, DpsFの両cyclasesはC-9で還元されたdecaketidesの位置特異的なfirst-ring cyclase/dehydrasesであることが示された。
- dpsE (Adria_00250, L35560 26670-25885, -): polyketide C-9 ketoreductase. 3.3 modification reduction
  note: protein E; putative
  PMID 7828855: Characterization of the Streptomyces peucetius ATCC 29050 genes encoding doxorubicin polyketide synthase. (Gene. , 1994) PMID 9224566: Iterative type II polyketide synthases, cyclases and ketoreductases exhibit context-dependent behavior in the biosynthesis of linear and angular decapolyketides. (Chem Biol. , 1997) Curator's comment: [PMID: 7828855](1994) daunorubicin (DNR)-doxorubicin (DXR) PKSを含む領域9ORFsの同定論文。 dpsE: ketoreductase 配列解析のみ。たぶん下流dpsFとoperon形成。 -- [PMID: 9224566](1997) DpsEは、DpsFによる環化に先立って必要なC-9還元を担う、decaketideに特異的なketoreductaseであることが実験で確認されている。 minimal PKS + KR + CYCをjadomycin, daunorubicin, tetracenomycinのgenesで構成し、そのplasmid発現株での産物を解析。KRとして、dpsE, jadE, actIII を使用している。 DpsEはdecaketidesを還元できるが、octaketidesを還元できない。 JadEはdecaketideだけでなく、octaketideも還元できる。 JadD, DpsFの両cyclasesはC-9で還元されたdecaketidesの位置特異的なfirst-ring cyclase/dehydrasesである。
- dnrG (Adria_00260, L35560 26862-27251, +): putative C-12 oxygenase. anthraquinone; 3.3 modification reduction
  note: ORF8; putative
  PMID 7828855: Characterization of the Streptomyces peucetius ATCC 29050 genes encoding doxorubicin polyketide synthase. (Gene. , 1994) Curator's comment: daunorubicin (DNR)-doxorubicin (DXR) PKSを含む領域9ORFsの同定論文。 ORF8: monooxygenase 配列解析のみ。 TcmHに似ているので、12-deoxyaklanonic acd→aklanonic acidへのoxidationを担うかもしれない。 Related Reference ACC Q8VWB4 PmId PMID 12399480: Expression, purification, and characterization of AknX anthrone oxygenase, which is involved in aklavinone biosynthesis in Streptomyces galilaeus. (J Bacteriol. , 2002) Curator's comment: Blast 4th, id49%, 1e-19 Streptomyces galilaeus(3AR-33)_aknX AknX AknXをE.coliで過剰発現、精製、酵素活性測定。 emodinanthrone → anthraquinone emodinへ変換するanthrone oxygenase activity確認あり。 TcmHのようなoxygen activationのための補欠分子族を持たないので、peroxy anion intermediateを介した異なるメカニズムが提唱されている。 anthranol anionの形成で反応は始まり、それは固定された向きでTrp-67とのπ-π複合体形成によって安定化される。それからhydroperoxyanthroneがdioxygen添加によって形成され、続いてanthraquinone形成のためにdehydrateされる、と提唱されている(Fig9)。 DnrG/DauGを含んだalignment、系統樹作成あり。 実験結果と配列解析から、AknXと、DnrG and SnoaBのような関連遺伝子産物は、anthrone precursor(12-deoxyaklanonic acid)からのaklanonic acid形成に関与すると述べられている。 ACC O54259 NITE Nogl_00350 PmId PMID 19255477: Expression, purification and crystallization of the cofactor-independent monooxygenase SnoaB from the nogalamycin biosynthetic pathway. (Acta Crystallogr Sect F Struct Biol Cryst Commun. , 2009) PMID 20052967: Crystal structure of the cofactor-independent monooxygenase SnoaB from Streptomyces nogalater: implications for the reaction mech